Isopentenyl diphosphate biosynthesis via DXP pathway in Shigella dysenteriae serotype 1 (strain Sd197)

Class: Isoprenoid biosynthesis

Sub-pathway: isopentenyl diphosphate from 1-deoxy-D-xylulose 5-phosphate
Step 2 of 6: 2-C-methyl-D-erythritol 4-phosphate cytidylyltransferase, gene ispD (SDY_2946), UniProt Q32CI3, EC 2.7.7.60
  2-C-methyl-D-erythritol 4-phosphate + CTP + H(+) = 4-CDP-2-C-methyl-D-erythritol + diphosphate [RHEA:13429]
  Function: Catalyzes the formation of 4-diphosphocytidyl-2-C-methyl-D-erythritol from CTP and 2-C-methyl-D-erythritol 4-phosphate (MEP).
  Evidence for the pathway: by sequence model
Step 3 of 6: 4-diphosphocytidyl-2-C-methyl-D-erythritol kinase, gene ispE (SDY_1257), UniProt Q32GZ9, EC 2.7.1.148
  4-CDP-2-C-methyl-D-erythritol + ATP = 4-CDP-2-C-methyl-D-erythritol 2-phosphate + ADP + H(+) [RHEA:18437]
  Function: Catalyzes the phosphorylation of the position 2 hydroxy group of 4-diphosphocytidyl-2C-methyl-D-erythritol.
  Evidence for the pathway: by sequence model
Step 4 of 6: 2-C-methyl-D-erythritol 2,4-cyclodiphosphate synthase, gene ispF (SDY_2945), UniProt Q32CI4, EC 4.6.1.12
  4-CDP-2-C-methyl-D-erythritol 2-phosphate = 2-C-methyl-D-erythritol 2,4-cyclic diphosphate + CMP [RHEA:23864]
  Cofactors: a divalent metal cation
  Function: Involved in the biosynthesis of isopentenyl diphosphate (IPP) and dimethylallyl diphosphate (DMAPP), two major building blocks of isoprenoid compounds. Catalyzes the conversion of 4-diphosphocytidyl-2-C-methyl-D-erythritol 2-phosphate (CDP-ME2P) to 2-C-methyl-D-erythritol 2,4-cyclodiphosphate (ME-CPP) with a corresponding release of cytidine 5-monophosphate (CMP).
  Evidence for the pathway: by sequence model
Step 5 of 6: 4-hydroxy-3-methylbut-2-en-1-yl diphosphate synthase (flavodoxin), gene ispG (SDY_2711), UniProt Q32D47, EC 1.17.7.3
  (2E)-4-hydroxy-3-methylbut-2-enyl diphosphate + oxidized [flavodoxin] + H2O + 2 H(+) = 2-C-methyl-D-erythritol 2,4-cyclic diphosphate + reduced [flavodoxin] [RHEA:43604]
  Cofactors: [4Fe-4S] cluster
  Function: Converts 2C-methyl-D-erythritol 2,4-cyclodiphosphate (ME-2,4cPP) into 1-hydroxy-2-methyl-2-(E)-butenyl 4-diphosphate.
  Evidence for the pathway: by sequence model
Step 6 of 6: 4-hydroxy-3-methylbut-2-enyl diphosphate reductase, gene ispH (SDY_0051), UniProt Q32K68, EC 1.17.7.4
  isopentenyl diphosphate + 2 oxidized [2Fe-2S]-[ferredoxin] + H2O = (2E)-4-hydroxy-3-methylbut-2-enyl diphosphate + 2 reduced [2Fe-2S]-[ferredoxin] + 2 H(+) [RHEA:24488]
  dimethylallyl diphosphate + 2 oxidized [2Fe-2S]-[ferredoxin] + H2O = (2E)-4-hydroxy-3-methylbut-2-enyl diphosphate + 2 reduced [2Fe-2S]-[ferredoxin] + 2 H(+) [RHEA:24825]
  Cofactors: [4Fe-4S] cluster
  Evidence for the pathway: by sequence model
